CRP1 (SGD:S000001189)
Organism: Saccharomyces cerevisiae S288C
Type: Gene Ontology causal activity model

Annotated activities:
- CRP1 has DNA binding [PMID 12419258]
- CRP1 has no recorded biological process [GO_REF:0000015]
Other statements:
- CRP1 (active in cell periphery (existence overlaps cellular response to nitrogen starvation)) [PMID 38832010]
- CRP1 (located in nucleus) [PMID 12419258]